Text mining of the figure suggests these Homo sapiens genes: IGF1, INS, CFTR, CD36, INSR, F2, TSC2, RHEB, MTOR, FAS, ULK1
Text mining of the figure suggests these Mus musculus genes: ci, fa, Igf1, Cftr, Cd36, Insr, tp, F2, Tsc2, gs, Gs, Rheb, Mtor, Fas, Scd1, Ulk1

Caption: The KEGG pathway map of CAMKK2 participating in AMPK signaling pathway.
Paper: Whole Exome Sequencing Study in a Family with Type 2 Diabetes Mellitus. Xiaowei Zhou, et al. Int J Gen Med. 2021;14:8217-8229. PMC8605871, F7
Pathway figure: Whole Exome Sequencing Study in a Family with Type 2 Diabetes Mellitus
